Network: HIV Vpr to CDC25-cell cycle G2M
KEGG network element N00456, Homo sapiens
Type: Pathogen

## Definition
Vpr == (DCAF1+DDB1+CUL4) -> ATR -> CHEK1 -| CDC25C -> (CCNB+CDK1)

## Steps
(1) Vpr (vpr) forms a complex with (DCAF1+DDB1+CUL4) (DCAF1+DDB1+(CUL4A, CUL4B)).
(2) (DCAF1+DDB1+CUL4) activates ATR.
(3) ATR activates CHEK1.
(4) CHEK1 inhibits CDC25C.
(5) CDC25C activates (CCNB+CDK1) ((CCNB1, CCNB2, CCNB3)+CDK1).

## Perturbants
  K22202 (Vpr)  vpr; HIV-1 virus protein R

## Genes
  DCAF1; DDB1 and CUL4 associated factor 1 (GeneID 9730)
  DDB1; damage specific DNA binding protein 1 (GeneID 1642)
  CUL4A; cullin 4A (GeneID 8451)
  CUL4B; cullin 4B (GeneID 8450)
  ATR; ATR serine/threonine kinase (GeneID 545)
  CHEK1; checkpoint kinase 1 (GeneID 1111)
  CDC25C; cell division cycle 25C (GeneID 995)
  CCNB1; cyclin B1 (GeneID 891)
  CCNB2; cyclin B2 (GeneID 9133)
  CCNB3; cyclin B3 (GeneID 85417)
  CDK1; cyclin dependent kinase 1 (GeneID 983)

## Network maps
  Human immunodeficiency virus 1 (HIV-1) (nt06161)

## Pathways
  Human immunodeficiency virus 1 infection (hsa05170)

## Diseases
  HIV infection (H01563)

## References
  Andersen JL et al. HIV-1 Vpr: mechanisms of G2 arrest and apoptosis. Exp Mol Pathol 85:2-10 (2008) doi:10.1016/j.yexmp.2008.03.015
  Bregnard C et al. DNA damage repair machinery and HIV escape from innate immune sensing. Front Microbiol 5:176 (2014) doi:10.3389/fmicb.2014.00176
  DeHart JL et al. HIV-1 Vpr activates the G2 checkpoint through manipulation of the ubiquitin proteasome system. Virol J 4:57 (2007) doi:10.1186/1743-422X-4-57
  Tan L et al. DDB1 and Cul4A are required for human immunodeficiency virus type 1 Vpr-induced G2 arrest. J Virol 81:10822-30 (2007) doi:10.1128/JVI.01380-07
